probable phenazine biosynthesis protein (phzA2, PA1899)

Organism: Pseudomonas aeruginosa PAO1
Location: Cytoplasmic
General function: phenazine biosynthetic process, antibiotic biosynthetic process

Reactions
2,3-dihydro-3-hydroxyanthranilate => phenazine-1-carboxylate
pyridoxamine 5'-phosphate + oxygen + H2O => ammonium + hydrogen peroxide + pyridoxal 5'-phosphate

Gene Ontology
Process: phenazine biosynthetic process; antibiotic biosynthetic process